DPH6
Organism: Homo sapiens
Identifier: Q7L8W6
Protein name: Diphthine--ammonia ligase

Regulation collected from pathway and interaction resources:
- MYC (Myc proto-oncogene protein) activates DPH6 [SPIKE; PMID 17093053]

Intercellular roles and location: intracellular